Ortholog: heterochromatin protein 1-binding protein 3
KEGG ortholog K26243
Symbol: HP1BP3

Functional classification:
KEGG Orthology (KO) > Brite Hierarchies > Protein families: genetic information processing > Chromosome and associated proteins
Chromosome and associated proteins > Eukaryotic type > Nucleosome assembly factors > Histone chaperones > Other Histone chaperones and regulators

Genes in model organisms:
Homo sapiens (human): HP1BP3
Mus musculus (house mouse): Hp1bp3
Rattus norvegicus (rat): Hp1bp3
Danio rerio (zebrafish): hp1bp3

Cross-references:
GO: 0031491

References:
Dutta B et al. Quantitative profiling of chromatome dynamics reveals a novel role for HP1BP3 in hypoxia-induced oncogenesis. Mol Cell Proteomics 13:3236-49 (2014) doi:10.1074/mcp.M114.038232
